Ortholog: C-8 sterol isomerase
KEGG ortholog K09829
Symbol: ERG2
EC: 5.-.-.-

Reactions catalysed:
* Fecosterol <=> Episterol (R07497)

Pathways:
* Steroid biosynthesis (map00100)
* Metabolic pathways (map01100)
* Biosynthesis of secondary metabolites (map01110)

Modules:
* Ergocalciferol biosynthesis, FPP => ergosterol/ergocalciferol (M00102)

Genes in model organisms:
* Saccharomyces cerevisiae (budding yeast): ERG2
* Schizosaccharomyces pombe (fission yeast): erg2

References:
* Arthington BA et al. Nucleotide sequence of the gene encoding yeast C-8 sterol isomerase. Gene 107:173-4 (1991) PMID:1743517
* Keon JP et al. Isolation of the ERG2 gene, encoding sterol delta 8-->delta 7 isomerase, from the rice blast fungus Magnaporthe grisea and its expression in the maize smut  pathogen Ustilago maydis. Curr Genet 25:531-7 (1994) PMID:8082205
